Organism: Rattus norvegicus
Assembly: Heteropentamer

Components:
Chrna4 processed chain (Neuronal acetylcholine receptor subunit alpha-4, UniProt P09483-PRO_0000000354), 3 copies
Chrnb2 processed chain (Neuronal acetylcholine receptor subunit beta-2, UniProt P12390-PRO_0000000381), 2 copies

Ligands: acetylcholine (CHEBI:15355); nicotine (CHEBI:18723)
ChEMBL targets: CHEMBL1907596
Evidence: physical interaction evidence used in manual assertion (ECO:0000353); intact:EBI-10828364
References: PMID 15470079, PMID 25869137, PMID 19126755, PMID 10353988, PMID 19481063, PMID 25460185, PMID 24144909

Complex: Neuronal nicotinic acetylcholine receptor complex, 3xalpha4-2xbeta2
Complex Portal accession: CPX-171
Also called: neuronal acetylcholine receptor; alpha4-beta2; neuronal nicotinic acetylcholine-gated ion channel complex; neuronal nicotinic cholinergic receptor complex, alpha4-beta2; neuronal nicotinic acetylcholine-gated receptor-channel complex; neuronal nicotinic acetylcholine-gated cation channel complex; neuronal nicotinic acetylcholine-gated receptor complex; ionotropic acetylcholine receptor complex

A ligand-gated ion channel receptor complex that is sensitive to endogenous achetylcholine and exogenous nicotinic agents. Ligand binding causes a conformational change of the receptor resulting in the formation of a pore that is permeable to Na+ and/or Ca2+ (inward) and K+ (outward) thereby depolarising the neuron. Mediates fast, short-lived, mainly pre-synaptic transmission of neurotransmitters. Major receptor in Central Nervous System and predominantly found in cerebellum, cortex, forebrain, hippocampus, mesencephalon, striatum, superior colliculus and thalamus. Up-regulated by pro-inflammatory cytokines, for example TNF-alpha.

Properties: The alpha4-beta2 complex is found with stoichiometry of 2:3 (CPX-170) and 3:2; the 2:3-type is the receptor that is most sensitive to nicotine exposure and desensitisation. Upon chronic exposure it takes over from the 3:2-type. The 3:2-type is the acetylcholine receptor most permeable to Ca2+. The alpha subunit always supplies the ‘plus’-side of the ligand binding interface and determines ligand affinity whilst any subunit can supply the ‘minus’-binding side which determines ligand selectivity. At least two ligand binding sides are present. Each subunit has four transmembrane domains and the transmembrane domains line the channel, influencing channel conductance and ion selectivity. Signal sequences guide cotranslational assembly in the ER membrane. Palmitoylation of cysteine residues during assembly influences cell-specific expression on the plasma membrane. N-linked, NH2-terminal glycosylation is required for insertion into the plasma membrane. Phosphorylation of the cytoplasmic loop regulates assembly, expression and function. MW ~290 kD for pentamer.

Gene Ontology: nicotinic acetylcholine-gated receptor-channel complex (GO:0005892); acetylcholine-gated cation channel activity (GO:0022848); membrane depolarization (GO:0051899); acetylcholine binding (GO:0042166)